3 reactions in ModelSEED biochemistry, ordered through shared intermediates.

1. H+ + 4-Methyl-5--2-phosphoethyl-thiazole + 4-Amino-2-methyl-5-diphosphomethylpyrimidine <=> PPi + Thiamine phosphate
  2-methyl-4-amino-5-hydroxymethylpyrimidine-diphosphate:4-methyl-5-(2-phosphoethyl)-thiazole 2-methyl-4-aminopyridine-5-methenyltransferase, rxn02305; EC 2.5.1.3; dG'0 -1.1 +/- 0.0 kcal/mol (openTECR)
2. H2O + Thiamine phosphate => Phosphate + Thiamin
  thiamin monophosphate phosphohydrolase, rxn01539; EC 3.1.3.-, 3.1.3.100, 3.1.3.2
3. ATP + Thiamin <=> AMP + TPP
  ATP:thiamine diphosphotransferase, rxn00440; EC 2.7.6.2; dG'0 0.8 +/- 0.7 kcal/mol (eQuilibrator)

Name of this MetaCyc pathway: thiamine diphosphate biosynthesis IV (eukaryotes)
Classes: Thiamine Diphosphate Biosynthesis; Thiamine Salvage; Thiamine Biosynthesis; Vitamin Biosynthesis; Cofactor, Prosthetic Group, Electron Carrier, and Vitamin Biosynthesis
Contained in: thiamine salvage IV (yeast); superpathway of thiamine diphosphate biosynthesis III (eukaryotes)
Contains: thiamine salvage III